ABI1 (abl interactor 1)
Homo sapiens, PhosphoSitePlus regulatory sites

Protein type: Adaptor/scaffold; Motility/polarity/chemotaxis
UniProt: Q8IZP0

Modified sites with a known effect (10):
- K116 acetylation: IGILTTNkNTSRTHK | function: molecular association, regulation; phosphorylation | protein binding: N-WASP (induced) | PMID 34369620
- S183 phosphorylation: PPTQKPPsPPMSGRG | function: molecular association, regulation | process: cell motility, altered; cytoskeletal reorganization | note: regulates WRC (WAVE2 regulatory complex) interaction with Arp2/3 and lamellipodial protrusion | PMID 21419341
- Y213 phosphorylation: PPTVPNDyMTSPARL | function: protein degradation; molecular association, regulation; ubiquitination | process: carcinogenesis, inhibited; endocytosis, altered; signaling pathway regulation | protein binding: PIK3R1 (induced) | note: inhibits PI3K/Akt and Lyn pathways | PMID 20598684; 35839699
- S216 phosphorylation: VPNDYMTsPARLGSQ | function: molecular association, regulation; intracellular localization; phosphorylation | process: cell cycle regulation; cell growth, induced; cell motility, altered; cytoskeletal reorganization; signaling pathway regulation | note: regulates WRC (WAVE2 regulatory complex) interaction with Arp2/3 and lamellipodial protrusion; inhibits tyrosine phosphorylation of itself and of WAVE2 by BCR-ABL, inhibits Abi1/WAVE2 signaling | PMID 21419341; 21900237
- S225 phosphorylation: ARLGSQHsPGRTASL | function: molecular association, regulation | process: cell motility, induced; cell motility, altered; cytoskeletal reorganization | PMID 21419341; 35293964
- T265 phosphorylation: GIPIAVPtPSPPTIG | function: molecular association, regulation | process: cell motility, altered; cytoskeletal reorganization | note: regulates WRC (WAVE2 regulatory complex) interaction with Arp2/3 and lamellipodial protrusion | PMID 21419341
- S267 phosphorylation: PIAVPTPsPPTIGPE | function: molecular association, regulation | process: cell motility, altered; cytoskeletal reorganization | note: regulates WRC (WAVE2 regulatory complex) interaction with Arp2/3 and lamellipodial protrusion | PMID 21419341
- S392 phosphorylation: VQENIADsPTPPPPP | function: molecular association, regulation | process: cell motility, altered; cytoskeletal reorganization | note: regulates WRC (WAVE2 regulatory complex) interaction with Arp2/3 and lamellipodial protrusion | PMID 21419341
- T394 phosphorylation: ENIADSPtPPPPPPP | function: molecular association, regulation | process: cell motility, altered; cytoskeletal reorganization | note: regulates WRC (WAVE2 regulatory complex) interaction with Arp2/3 and lamellipodial protrusion | PMID 21419341
- S410 phosphorylation: DIPMFDDsPPPPPPP | function: molecular association, regulation | process: cell motility, altered; cytoskeletal reorganization | note: regulates WRC (WAVE2 regulatory complex) interaction with Arp2/3 and lamellipodial protrusion | PMID 21419341
